Relations of Homo sapiens MIR147B in Comparative Toxicogenomics Database, through Pathway Commons

MIR147B is affected by ochratoxin A [PMID 30428381]; paraquat [PMID 28619522]; sodium arsenite [PMID 34032870].